Map: Purine salvage pathway
KEGG network variation map nt06027, Homo sapiens
Category: Pathway view; Nucleotide metabolism

[Members]
* Purine salvage pathway, adenine to AMP (N01418): AMP -- NT >> (PNP,LACC1) -> Adenine -- APRT -> AMP
* APRT deficiency in purine salvage pathway (N01419): Adenine // APRT*
* APRT deficiency in adenine metabolism (N01420): Adenine -- XDH -> 2,8-DHA
* Purine salvage pathway, hypoxanthine/guanine to IMP/GMP (N01421): [IMP,GMP] -- NT >> (PNP,LACC1) -> [Hypoxanthine,Guanine] -- HPRT1 -> [IMP,GMP]
* HPRT1 deficiency in purine salvage pathway (N01422): (Hypoxanthine,Guanine) // HPRT1*
* HPRT1 deficiency in hypoxanthine metabolism (N01423): Hypoxanthine -- XDH -> Urate
* HPRT1 deficiency in guanine metabolism (N01424): Guanine -- GDA >> XDH -> Urate

[Diseases]
* Adenine phosphoribosyltransferase deficiency (H00195)
* Lesch-Nyhan syndrome (H00194)

[Cross-references]
* PATH: hsa00230
